Clocortolone Drug Metabolism Action Pathway (SMP0143275, PW144943)

Organism: Homo sapiens
Category: Metabolite Pathway / Drug Action

Compounds and other labels in the diagram:
Clocortolone